A KEGG ortholog group

## Reactions catalysed
* GTP + Dephospho-CoA <=> GDP + CoA (R12608)

## Pathways
* Pantothenate and CoA biosynthesis (map00770)
* Metabolic pathways (map01100)

## Modules
* Coenzyme A biosynthesis, archaea, 2-oxoisovalerate => 4-phosphopantoate => CoA (M00914)

## Functional classification
* Enzymes > 2. Transferases > 2.7  Transferring phosphorus-containing groups > 2.7.1  Phosphotransferases with an alcohol group as acceptor > 2.7.1.237  this ortholog

The ortholog described above: GTP-dependent dephospho-CoA kinase
KEGG ortholog K09735
Symbol: dpck
EC: 2.7.1.237

## Cross-references
* COG: COG1909

## References
* Shimosaka T et al. Identification of Dephospho-Coenzyme A (Dephospho-CoA) Kinase in Thermococcus kodakarensis and Elucidation of the Entire CoA Biosynthesis Pathway in Archaea. mBio 10:e01146-19 (2019) doi:10.1128/mBio.01146-19
